Indomethacin
Oryctolagus cuniculus, Comparative Toxicogenomics Database, MeSH D007213

Indomethacin results in increased activity of protein:
- MMP1, MMP8, MMP9 (PMID 17000239)

Indomethacin results in decreased activity of protein:
- CAPN2 (PMID 11071371)
- DHRS11 (PMID 30926317)

Indomethacin affects the activity of protein:
- EDN1 (PMID 16612843)

Indomethacin results in increased expression of protein:
- TIMP1 (PMID 17000239)

Interactions in context:
- Indomethacin inhibits the reaction [ABCC1 protein results in increased export of Fluorescein] (PMID 17404811)
- Indomethacin inhibits the reaction [ABCC1 protein results in increased export of Vincristine] (PMID 17404811)

Effects on cell and tissue processes:
- Indomethacin inhibits the reaction [tcdA protein, Clostridium difficile results in increased inflammatory response], in Ileum (PMID 18381687)
- Indomethacin inhibits the reaction [Enalaprilat results in decreased regulation of blood pressure], in Cardiovascular System (PMID 11990067)
- Indomethacin inhibits the reaction [Propranolol results in decreased regulation of blood pressure], in Cardiovascular System (PMID 11990067)
- Indomethacin results in increased regulation of blood pressure, in Cardiovascular System (PMID 11990067)
- [Indomethacin co-treated with Propranolol] results in increased vasoconstriction, in Blood Vessels (PMID 11990067)
- Indomethacin inhibits the reaction [Enalaprilat results in decreased vasoconstriction], in Blood Vessels (PMID 11990067)
